small nucleolar RNA SNORD86
KEGG ortholog K27176
Symbol: SNORD86, U86

## Functional classification
* KEGG Orthology (KO) > Brite Hierarchies > Protein families: genetic information processing > Ribosome biogenesis
* KEGG Orthology (KO) > Brite Hierarchies > RNA family > Non-coding RNAs
* Ribosome biogenesis > Related small nucleolar RNAs > Box C/D snoRNAs > SnoRNAs act as guides for 2'-O-ribose methylation
* Non-coding RNAs > Small nucleolar RNA

## Genes in model organisms
* Homo sapiens (human): SNORD86
* Mus musculus (house mouse): Gm24989, Gm22498, Gm23706, Gm23187
* Rattus norvegicus (rat): Snord86, 120102739

## References
* Filippini D et al. U86, a novel snoRNA with an unprecedented gene organization in yeast. Biochem Biophys Res Commun 288:16-21 (2001) doi:10.1006/bbrc.2001.5720
* Dieci G et al. Eukaryotic snoRNAs: a paradigm for gene expression flexibility. Genomics 94:83-8 (2009) doi:10.1016/j.ygeno.2009.05.002
